COUP transcription factor 1 (gene NR2F1, UniProt Q9TTR8, BMDBP02381)

Organism: Bos taurus
Type: enzyme
General function: Involved in sequence-specific DNA binding
Specific function: Coup (chicken ovalbumin upstream promoter) transcription factor binds to the ovalbumin promoter and, in conjunction with another protein (S300-II) stimulates initiation of transcription. Binds to both direct repeats and palindromes of the 5'-AGGTCA-3' motif. Represses transcriptional activity of LHCG (By similarity).

Associated metabolites
Zinc